F8-VWF complex
Homo sapiens, CORUM

In plasma, factor 8 is bound to von Willebrand factor (VWF), a glycoprotein that plays an essential role in hemostasis by promoting the attachment of platelets to the injured vessel wall. Complex formation was shown to protect factor 8 against inactivation by activated protein C, and activation and inactivation by factor 10a.

Functions: blood coagulation; regulation of hemostasis
Disease: A deficiency of factor 8 results in hemophilia A, a bleeding disorder affecting 1 in 10,000 males.
Drugs: Administration of Caplacizumab attenuates the availability of vWF, which, in turn, leads to transient reductions in the total concentration of the vWF antigen and to a concomitant decrease in FVIII levels during treatment (PMID: 35955419).
Cell line: blood plasma
Purification: molecular sieving; solid phase assay
Reference: PMID 7756647

Subunits (2):
- F8 (coagulation factor VIII): Coagulation factor VIII
- VWF (von Willebrand factor): von Willebrand factor
